Reaction catalysed:
- desulfo-A47934 + 3'-phosphoadenylyl sulfate = A47934 + adenosine 3',5'-bisphosphate + H(+)
Rhea reactions: desulfo-A47934 + 3'-phosphoadenylyl sulfate = A47934 + adenosine 3',5'-bisphosphate + H(+) (RHEA:40227)
Pathways recorded on its proteins:
- Antibiotic biosynthesis (1)

Swiss-Prot proteins (1 in 1 organisms):
- Streptomyces toyocaensis: staL (Q8KLM3)

This is EC 2.8.2.36, desulfo-A47934 sulfotransferase.
Class: Transferases (EC 2.-.-.-) > Transferring sulfur-containing groups (EC 2.8.-.-) > Sulfotransferases (EC 2.8.2.-)
Comments:
- The enzyme from the bacterium Streptomyces toyocaensis catalyzes the final step in the biosynthesis of the glycopeptide antibiotic A47934, a naturally occurring antibiotic of the vancomycin group.
